Osteosarcoma and Metastasis
Osteosarcoma and Metastasis. Gaohong Sheng, et al. Front Oncol. 2021;11:780264. PMC8702962, F1

Metastatic cascade of OS to the lung. (A) Stage 1: dissemination of metastatic OS cells from primary site. Cancer cells induce OB to secrete RNAKL, which binds to OC, and lead to bone resorption. The increase of MMPs and cathepsins while decrease of TIMPs cause ECM degradation. Cancer cells secret SDF-1 to recruit MSCs, which in turn promote tumor growth and metastasis by secreting CCL-5. NK cells kill cancer cell through the interaction between NKG2D receptor and NKG2D ligands (NKG2DL). (B) Stage 2: transfer of OS cells in blood. The interaction between uPAR and FPR1 enhances invasion of cancer cell and their entry into blood. RUNX2/OPN axis promotes adhesion of cancer cell to endothelia cell in lung. FASN and ID1 increase anoikis resistance in cancer cell by upregulating p-ERK1/2 and Bcl-xL and by activating PI3K/AKT pathway, respectively. (C) Stage 3: colonization of OS cells in lung. The ER stress-initiated UPR protects cancer cell from apoptosis by activating GRP78 and ATF6, as well as through NF-κB pathway. The mechanical restriction of circulating cancer cells within lung microvasculature partly accounts for the propensity of lung metastasis. Tumor-secreted vesicles reach the lung in advance and direct cancer cell to transfer to the lung. OS, osteosarcoma; OB, osteoblast; OC, osteoclast; RANK, receptor activator of NF-κB; RANKL, receptor activator of NF-κB ligand; MMPs, matrix metalloproteinases; TIMPs, tissue inhibitor of metalloproteinases; ECM, extracellular matrix; SDF-1, stromal cell-derived factor-1; MSCs, mesenchymal stem cells; CCL-5, C–C motif chemokine ligand 5; NKG2D, natural killer group 2 member D; uPAR, urokinase-type plasminogen activator; FPR1, formyl peptide receptor type 1; RUNX2, runt‐related transcription factor 2; OPN, osteopontin; FASN, fatty acid synthase; ID1, inhibitor of differentiation or DNA binding; ERK, extracellular signal-regulated kinase; Bcl-xL, B-cell lymphoma-extra large; ER, endoplasmic reticulum; UPR, unfolded protein response; GRP78, glucose-regulated protein 78KD; ATF6, activating transcription factor 6; IT-139, a novel small molecule that inhibit GRP78.

Possible Homo sapiens genes, matched automatically to the figure's text: MSC, CCL5, RUNX2, FASN, ID1
